RAB27A degradation in a FBXO28-dependent manner (Human)
GO-CAM causal activity model. Organism: Homo sapiens.

Activities in causal order:
1. ubiquitin ligase complex scaffold activity, enabled by SKP1 [PMID 15145941]
   input: RBX1 [GO_REF:0000024]; FBXO28 [GO_REF:0000024]
   occurs in: cytoplasm [PMID 29997255]
   part of: proteasome-mediated ubiquitin-dependent protein catabolic process [PMID 15145941]
   directly positively regulates (+) step 2 (CUL1 ubiquitin ligase complex scaffold activity) [PMID 15145941]
2. ubiquitin ligase complex scaffold activity, enabled by CUL1 [PMID 10644755]
   input: FBXO28 [GO_REF:0000024]; RBX1 [GO_REF:0000024]
   occurs in: cytoplasm [PMID 11961546]
   part of: proteasome-mediated ubiquitin-dependent protein catabolic process [PMID 10644755]
   directly positively regulates (+) step 3 (FBXO28 ubiquitin-like ligase-substrate adaptor activity) [PMID 10644755]
3. ubiquitin-like ligase-substrate adaptor activity, enabled by FBXO28 [PMID 27754753]
   input: RAB27A [GO_REF:0000024]
   occurs in: cytoplasm [PMID 27754753]
   part of: proteasome-mediated ubiquitin-dependent protein catabolic process [PMID 27754753]
   provides input for step 4 (RBX1 ubiquitin protein ligase activity) [PMID 27754753]
4. ubiquitin protein ligase activity, enabled by RBX1 [PMID 11027288]
   input: RAB27A [GO_REF:0000024]
   occurs in: cytoplasm [PMID 27708159]
   part of: proteasome-mediated ubiquitin-dependent protein catabolic process [PMID 29681526]
   directly negatively regulates (-) step 5 (RAB27A GTPase activity) [PMID 11027288]
5. GTPase activity, enabled by RAB27A [GO_REF:0000024]
   occurs in: exocytic vesicle [PMID 17237785]
   part of: exocytosis [PMID 18812475]

Gene products: CUL1, FBXO28, RAB27A, RBX1, SKP1